Pathway figure: Rational and Evolutionary Engineering Approaches Uncover a Small Set of Genetic Changes Efficient for Rapid Xylose Fermentation in Saccharomyces cerevisiae
Paper: Rational and Evolutionary Engineering Approaches Uncover a Small Set of Genetic Changes Efficient for Rapid Xylose Fermentation in Saccharomyces cerevisiae . Soo Rin Kim, et al. PLoS One. 2013;8(2):e57048. PMC3582614, F10
Text mining of the figure suggests these Homo sapiens genes: FASTK, CHRFAM7A, XDH

Caption: (a) Rational metabolic engineering strategies to optimize a xylose-assimilating pathway consisting of the XYL1, XYL2, and XYL3 genes and to overcome acetate toxicity (ald6Δ), (b) evolutionary engineering to isolate mutants (SR7e1, SR7e2, SR7e3) that grow faster on xylose and to identify genetic changes (pho13Δ) of the mutants through genome sequencing, and (c) targeted analysis to confirm inhibitory effect of Pho13p on xylose metabolism by engineered S. cerevisiae.
